MED13: pathway-derived functional interactions
Reactome functional interaction network. Organism: Homo sapiens.

- MED13 acts on and is inhibited (-) by [activation, inhibition] TGFB1, TNF, WNT1, WNT10B.
- MED13 inhibits (-) and is acted on by [activation, inhibition, same reaction] CEBPA.
- MED13 is acted on by [activation] AJUBA.
- MED13 is functionally linked, without direction, to [same complex, same reaction, shared input] CREBBP, HELZ2, MED1, NCOA1, NCOA2, NCOA6, RXRA.
- MED13 is functionally linked, without direction, to [same complex, shared input] ASH2L, CCNC, CDK8, DPY30, EP300, FAM120B, H3-3A, H3C1, H3C15, H4C1, KDM6A, KMT2D, MED10, MED12, MED14, MED15, MED16, MED17, MED20, MED23, MED24, MED25, MED26, MED27, MED30, MED31, MED4, MED6, MED7, MED8, NCOA3, NCOA4, PAGR1, PAXIP1, PPARG, PPARGC1A, PPARGC1B, RBBP5, THRAP3, WDR5.
- MED13 is functionally linked, without direction, to [same complex] CDK19, MED11, MED13L, MED18, MED19, MED21, MED22, MED28, MED29, MED9.
- MED13 is functionally linked, without direction, to [same reaction] CARM1, CCND3, CDK4, CEBPB, CHD9, EBF1, PPARA, SMARCD3, TBL1X, TBL1XR1, TGS1.
- MED13 is functionally linked, without direction, to [shared input] FABP4, HDAC3, NCOR1, NCOR2.
- MED13 is inhibited by (-) [inhibition] CDK5.